INSR (insulin receptor)
Rattus norvegicus, Phospho.ELM

Substrates and sites (1):
- Irs1 (insulin receptor substrate 1): Y460 PARGEEELSNYICMGGKGAST; Y608 DSSNLHTDDGYMPMSPGVAPV; Y628 VPSNRKGNGDYMPMSPKSVSA; Y895 HPPEPKSPGEYVNIEFGSGQP; Y939 APREETGSEEYMNMDLGPGRR; Y987 TRSVPNSRGDYMTMQIGCPRQ; Y1172 AAGGLEKSLNYIDLDLVKDVK; Y1222 PRRSSEDLSTYASINFQKQPE; PMID 7504175, 11572799, 8530377
